1-deoxy-D-xylulose 5-phosphate biosynthesis in Burkholderia pseudomallei (strain 1106a)

Class: Metabolic intermediate biosynthesis

Sub-pathway: 1-deoxy-D-xylulose 5-phosphate from D-glyceraldehyde 3-phosphate and pyruvate
Step 1 of 1: 1-deoxy-D-xylulose-5-phosphate synthase, gene dxs (BURPS1106A_A2392), UniProt A3P7W4, EC 2.2.1.7
  D-glyceraldehyde 3-phosphate + pyruvate + H(+) = 1-deoxy-D-xylulose 5-phosphate + CO2 [RHEA:12605]
  Cofactors: Mg(2+), thiamine diphosphate
  Evidence for the pathway: by sequence model
